RFT1 (RFT1 homolog (S. cerevisiae))
Signalling relations curated in SPIKE. Organism: Homo sapiens.

- Upstream: MYC activates (+) RFT1 by transcription regulation. MYC putative target genes [Zeller 2006, PMID 17093053]